Reaction: a [histone H3]-L-lysine-36 (MNXM1089742) + 2 formaldehyde (MNXM1364673) + 2 CO2 (MNXM13) + 2 succinate (MNXM25) = a [histone H3] N6,N6-dimethyl-L-lysine-36 (MNXM1089744) + 2 2-oxoglutarate (MNXM1368744) + 2 O2 (MNXM735438)
Mass and charge balanced.
Compounds:
- a [histone H3]-L-lysine-36 (MNXM1089742; metacycM:Histone-H3-K36), C6H13N2O*2, charge 1, SMILES [*]N[C@@H](CCCC[NH3+])C([*])=O
- formaldehyde (MNXM1364673; chebi:16842), CH2O, charge 0, SMILES [H]C([H])=O
- CO2 (MNXM13; chebi:16526), CO2, charge 0, SMILES O=C=O
- succinate (MNXM25; chebi:30031), C4H4O4, charge -2, SMILES O=C([O-])CCC(=O)[O-]
- a [histone H3] N6,N6-dimethyl-L-lysine-36 (MNXM1089744; metacycM:Histone-H3-K36m2), C8H17N2O*2, charge 1, SMILES [*]N[C@@H](CCCC[NH+](C)C)C([*])=O
- 2-oxoglutarate (MNXM1368744; chebi:16810), C5H4O5, charge -2, SMILES O=C([O-])CCC(=O)C(=O)[O-]
- O2 (MNXM735438; chebi:15379), O2, charge 0, SMILES O=O

The same reaction in each source database:
- MetaCyc: a [histone H3] N6,N6-dimethyl-L-lysine-36 + 2 2-oxoglutarate + 2 dioxygen => a [histone H3]-L-lysine-36 + 2 succinate + 2 formaldehyde + 2 CO2

Names: [histone H3]-dimethyl-L-lysine(36) demethylase
EC numbers: 1.14.11.27 ([histone H3]-dimethyl-L-lysine(36) demethylase)
Source identifiers: MetaCyc RXN-13186
MetaNetX MNXR117940
